Curated chemical-gene interactions, Comparative Toxicogenomics Database
Organism: Homo sapiens

The compound results in decreased expression of mRNA:
- XIAP (PMID 19652057)

Compound: AEG 35156 (MeSH C498209)
